C2x-C8y:*-X:C2x+C5x-C8x+C8y; C5x-C8y:*-*:C2x+C2x+O5x-C8x+C8y+O1a; C5x-C8y:*-*:C2x+C2y+O5x-C8x+C8y+O1a
KEGG reaction class RC01354 (atom-type changes at the reaction centre, the different atoms and the matched atoms)

[Substrate-product pairs]
* 5-Chloro-1,2,4-trihydroxybenzene / 2-Hydroxy-1,4-benzoquinone

[Reactions]
* 5-Chloro-1,2,4-trihydroxybenzene <=> 2-Hydroxy-1,4-benzoquinone + Hydrochloric acid (R05388)

[Pathways]
* Chlorocyclohexane and chlorobenzene degradation (rn00361)
* Metabolic pathways (rn01100)
* Microbial metabolism in diverse environments (rn01120)
